Organism: Homo sapiens
Category: Drug Action

Summary
Vinorelbine (also named Navelbine) is a semisynthetic vinca alkaloid. Vinorelbine are used as chemotherapy medication such as an antimitotic anticancer agent. The mechanism of vinorelbine is the inhibition of microtubule dynamics that would cause mitotic arrest and eventual cell death. As a microtubule destabilizing agent, vinorelbine stimulates mitotic spindle destruction and microtubule depolymerization at high concentrations. At lower clinically relevant concentrations, vinorelbine can block mitotic progression. Unlike the taxanes, which bind poorly to soluble tubulin, vinorelbine can bind both soluble and microtubule-associated tubulin. To be able stabilizing the kinetics of microtule, vinorelbine rapidly and reversibly bind to soluble tubulin which can increase the affinity of tublin by the induction of conformational changes of tubulin. Vinorelbine binds to β-tubulin subunits at the positive end of microtubules at a region called the _Vinca_-binding domain. Binding between vinorelbine and solubale tubulin decreases the rate of microtubule dynamics (lengthening and shortening) and increases the duration of attenuated state of microtubules. Therefore, the proper assembly of the mitotic spindle could be prevented; and the tension at the kinetochores of the chromosomes could be reduced. Subsequently, chromosomes can not progress to the spindle equator at the spindle poles. Progression from metaphase to anaphase is blocked and cells enter a state of mitotic arrest. The cells may then undergo one of several fates. The tetraploid cell may undergo unequal cell division producing aneuploid daughter cells. Alternatively, it may exit the cell cycle without undergoing cell division, a process termed mitotic slippage or adaptation. These cells may continue progressing through the cell cycle as tetraploid cells (Adaptation I), may exit G1 phase and undergo apoptosis or senescence (Adaption II), or may escape to G1 and undergo apoptosis during interphase (Adaptation III). Another possibility is cell death during mitotic arrest. Alternatively, mitotic catastrophe may occur and cause cell death. Vinca alkaloids are also thought to increase apoptosis by increasing concentrations of p53 (cellular tumor antigen p53) and p21 (cyclin-dependent kinase inhibitor 1) and by inhibiting Bcl-2 activity. Increasing concentrations of p53 and p21 lead to changes in protein kinase activity. Phosphorylation of Bcl-2 subsequently inhibits the formation Bcl-2-BAX heterodimers. This results in decreased anti-apoptotic activity. One way in which cells have developed resistance against the vinca alkaloids is by drug efflux. Drug efflux is mediated by a number of multidrug resistant transporters as depicted in this pathway.

Proteins
Cytochrome P450 3A4 (CYP3A4, P08684); Tubulin alpha-1B chain (TUBA1B, P68363); Canalicular multispecific organic anion transporter 2 (ABCC3, O15438); Tubulin beta-1 chain (TUBB1, Q9H4B7); Cyclin-dependent kinase inhibitor 1 (CDKN1A, P38936); Multidrug resistance-associated protein 1 (ABCC1, P33527); Cellular tumor antigen p53 (TP53, P04637); RalA-binding protein 1 (RALBP1, Q15311); Multidrug resistance-associated protein 7 (ABCC10, Q5T3U5); Canalicular multispecific organic anion transporter 1 (ABCC2, Q92887); Multidrug resistance protein 1 (ABCB1, P08183)

Metabolites
4-O-deacetyl vinorelbine; Adenosine diphosphate; Adenosine triphosphate; Phosphate; Vinorelbine; Water

Steps
1. Transport: Vinorelbine [Cytoplasm] => Vinorelbine [Extracellular Space]; transporter: Canalicular multispecific organic anion transporter 1 (ABCC2), Multidrug resistance-associated protein 1 (ABCC1), Multidrug resistance protein 1 (ABCB1)
2. Vinorelbine [Cytosol] + Adenosine triphosphate [Cytosol] + Water [Cytosol] => Vinorelbine [Extracellular Space] + Adenosine diphosphate [Cytosol] + Phosphate [Cytosol]; catalyst: Multidrug resistance-associated protein 1 (ABCC1) in Cell Membrane
3. Vinorelbine [Cytosol] + Adenosine triphosphate [Cytosol] + Water [Cytosol] => Vinorelbine [Extracellular Space] + Adenosine diphosphate [Cytosol] + Phosphate [Cytosol]; catalyst: Multidrug resistance-associated protein 7 (ABCC10) in Cell Membrane
4. Vinorelbine [Cytosol] + Adenosine triphosphate [Cytosol] + Water [Cytosol] => Vinorelbine [Extracellular Space] + Adenosine diphosphate [Cytosol] + Phosphate [Cytosol]; catalyst: RalA-binding protein 1 (RALBP1) in Cell Membrane
5. Vinorelbine [Cytosol] + Adenosine triphosphate [Cytosol] + Water [Cytosol] => Vinorelbine [Extracellular Space] + Adenosine diphosphate [Cytosol] + Phosphate [Cytosol]; catalyst: Canalicular multispecific organic anion transporter 1 (ABCC2) in Cell Membrane
6. Vinorelbine [Cytosol] + Adenosine triphosphate [Cytosol] + Water [Cytosol] => Vinorelbine [Extracellular Space] + Adenosine diphosphate [Cytosol] + Phosphate [Cytosol]; catalyst: Canalicular multispecific organic anion transporter 2 (ABCC3) in Cell Membrane
7. Vinorelbine [Cytosol] + Adenosine triphosphate [Cytosol] + Water [Cytosol] => Vinorelbine [Extracellular Space] + Adenosine diphosphate [Cytosol] + Phosphate [Cytosol]; catalyst: Multidrug resistance protein 1 (ABCB1) in Cell Membrane; EC 3.6.3.44
8. Vinorelbine => 4-O-deacetyl vinorelbine; catalyst: Cytochrome P450 3A4 (CYP3A4); in Cytoplasm

Regulation
Inhibition (-): Vinorelbine [Cytosol]; Vinorelbine inhibition of Tubulin; Tubulin (TUBA1B, TUBB1) [Nucleus]
Activation (+): Vinorelbine [Cytosol]; Cellular tumor antigen p53 (TP53) [Cytosol]; Vinorelbine Activation of Cellular tumor antigen p53
Activation (+): Vinorelbine [Cytosol]; Cyclin-dependent kinase inhibitor 1 (CDKN1A) [Cytosol]; Vinorelbine Activation of Cyclin-dependent kinase inhibitor 1

Linked pathways
Vinorelbine inhibition of Tubulin; Vinorelbine Activation of Cellular tumor antigen p53; Vinorelbine Activation of Cyclin-dependent kinase inhibitor 1

References
PMID 19625502, PMID 7753834, PMID 15057285, PMID 10501907, PMID 11780052, PMID 15489334, PMID 12665801

Pathway: Vinorelbine Action Pathway (SMP0000439, PW000244)